MNXR155059: Cytochrome b6/f complex periplasm

Reaction: PMF [side 1] + Heme B located in the Cytochrome-b6/f complex, twice protonated [side 2] + Plastosemiquinone located at the stromal side of the Cytochrome-b6/f complex [side 2] = PMF [side 2] + Heme B located in the Cytochrome-b6/f complex, triply protonated [side 2] + Plastosemiquinone located at the luminal side of the Cytochrome-b6/f complex [side 2]
Not balanced or not checked. Transport between compartments.

The same reaction in each source database:
- BiGG CBFCpc (Cytochrome b6/f complex periplasm): H+ [periplasm] + Heme B located in the Cytochrome-b6/f complex, twice protonated [y] + Plastosemiquinone located at the stromal side of the Cytochrome-b6/f complex [y] = Heme B located in the Cytochrome-b6/f complex, triply protonated [y] + Plastosemiquinone located at the luminal side of the Cytochrome-b6/f complex [y]
- BiGG CBFCuc (Cytochrome b6/f complex): H+ [lysosome] + Heme B located in the Cytochrome-b6/f complex, twice protonated [u] + Plastosemiquinone located at the stromal side of the Cytochrome-b6/f complex [u] = Heme B located in the Cytochrome-b6/f complex, triply protonated [u] + Plastosemiquinone located at the luminal side of the Cytochrome-b6/f complex [u]
